A pathway in Homo sapiens.

Interactions:
- Adenosine leads to (ADORA2A, ADORA3, ADORA1, ADORA2B)
- Adenine leads to (P2RY5 (LPAR6), LTB4R, P2RY6, P2RY4, P2RY2, P2RY1, GPR23 (LPAR4))
- P2RY1 leads to [Gq/G11 pathway]
- ADORA1 leads to [Gi/Go pathway]
- P2RY2 leads to [Gi/Go pathway]
- P2RY2 leads to [Gq/G11 pathway]
- ADORA2A leads to [Gs pathway]
- P2RY4 leads to [Gq/G11 pathway]
- ADORA3 leads to [Gi/Go pathway]
- ADORA3 leads to [Gs pathway]
- P2RY6 leads to [Gq/G11 pathway]

Genes and proteins (11): LPAR6, ADORA2A, ADORA3, LTB4R, ADORA1, P2RY6, P2RY4, P2RY2, P2RY1, LPAR4, ADORA2B

Metabolites: Adenosine (CAS 58-61-7), Adenine (CAS 73-24-5)

Pathway name: Nucleotide GPCRs
Homo sapiens pathway, WikiPathways WP80
Classified as: G protein mediated signaling pathway

Two groups of nucleotide G protein-coupled receptors (GPCRs) for adenosine and adenine. They trigger the Gi/Go, Gs, and Gq/G11 pathways.

Linked pathways: Gi/Go pathway; Gs pathway; Gq/G11 pathway